Lipopolysaccharide biosynthesis in Acinetobacter baylyi (strain ATCC 33305 / BD413 / ADP1)

Class: Bacterial outer membrane biogenesis

Member: 2-dehydro-3-deoxyphosphooctonate aldolase, gene kdsA (ACIAD2002), UniProt Q6FAT8, EC 2.5.1.55
  D-arabinose 5-phosphate + phosphoenolpyruvate + H2O = 3-deoxy-alpha-D-manno-2-octulosonate-8-phosphate + phosphate [RHEA:14053]
  Location: Cytoplasm
  Evidence for the pathway: by sequence model
Member: 3-deoxy-manno-octulosonate cytidylyltransferase, gene kdsB (ACIAD2362), UniProt Q6F9X2, EC 2.7.7.38
  3-deoxy-alpha-D-manno-oct-2-ulosonate + CTP = CMP-3-deoxy-beta-D-manno-octulosonate + diphosphate [RHEA:23448]
  Location: Cytoplasm
  Function: Activates KDO (a required 8-carbon sugar) for incorporation into bacterial lipopolysaccharide in Gram-negative bacteria.
  Evidence for the pathway: by sequence model
